DAD1 (SGD:S000002423)
Organism: Saccharomyces cerevisiae S288C
Type: Gene Ontology causal activity model

Annotated activities:
- DAD1 acts in positive regulation of attachment of spindle microtubules to kinetochore [direct assay: PMID 20479468]
- DAD1 acts in attachment of spindle microtubules to kinetochore [direct assay: PMID 17620411]
- DAD1 acts in positive regulation of microtubule polymerization [direct assay: PMID 15664196]
Other statements:
- DAD1 (contributes to microtubule binding) [direct assay: PMID 15664196]
- DAD1 (contributes to microtubule plus-end binding) [direct assay: PMID 17620411]
- DAD1 (part of DASH complex) [direct assay: PMID 15664196]